Caption: When the leucine degradation pathway is blocked, a route to isovaleryl CoA is used that involves de novo synthesis of 3MG CoA from acetyl CoA (left side). Once formed, 3MG CoA is metabolized to isovaleryl CoA via two enzymatic reactions that do not exist in humans. Isovaleryl CoA subsequently serves as primer for iso-odd chain fatty acid biosynthesis.
Paper: On the origin of 3-methylglutaconic acid in disorders of mitochondrial energy metabolism. Nikita Ikon, et al. J Inherit Metab Dis. ;39(5):749-756. PMC4988875, F3
Pathway figure: On the origin of 3-methylglutaconic acid in disorders of mitochondrial energy metabolism
